Relations of Homo sapiens E2F8 in Comparative Toxicogenomics Database, through Pathway Commons
This database curates links between chemicals and genes. Its gene-to-gene pairs are inferred by rule, often only because both genes are linked to the same chemical, so the cited papers may not show a direct effect.

E2F8 has its expression controlled by CSRP3-AS1 [PMID 33656867]; CYP3A4 [PMID 33884520]; NOG [PMID 27188386]; TGFB1 [PMID 30165855].
E2F8 has its state changed by AQP7 [PMID 11972053, 32406909]; AQP9 [PMID 11972053, 19341753, 32406909]; AS3MT [PMID 28537708, 32406909]; CTSL [PMID 23968587, 32406909]; GSTO1 [PMID 16930657, 32406909]; PNP [PMID 12928150, 19248796, 32406909]; SLCO1B1 [PMID 16479312, 32406909].
E2F8 is affected by (-)-demecolcine [PMID 23649840]; 17beta-estradiol [PMID 19167446, 20106945, 30165855]; 2,3,7,8-tetrachlorodibenzodioxine [PMID 20106945, 21632981, 22574217, 24058054, 26377647, 32109520]; 2-palmitoylglycerol [PMID 37199045]; 5-fluorouracil [PMID 16584549]; Arsenic [PMID 19945496]; Arsenic Trioxide [PMID 26705709]; Copper [PMID 20971185]; Enterolactone [PMID 19167446]; FREE Fe [PMID 20368581]; Iron [PMID 20368581]; Lasiocarpine [PMID 32234424]; N-Nitrosopyrrolidine [PMID 32234424]; Polystyrenes [PMID 25102311]; Resveratrol [PMID 19167446]; S-(1,2-dichlorovinyl)-L-cysteine [PMID 35811015]; Silver [PMID 26014281, 27131904]; Tungsten carbide [PMID 23052192]; Vincristine [PMID 23649840]; aflatoxin B1 [PMID 20106945, 22100608, 28458013]; all-trans-retinoic acid [PMID 23724009, 33167477]; arsenite(3-) [PMID 32406909]; atrazine [PMID 22378314]; azathioprine [PMID 22623647]; benzo[a]pyrene [PMID 19770486, 20064835, 21632981, 22316170, 32234424, 32417428].
E2F8 is affected by benzo[a]pyrene diol epoxide I [PMID 20382639, 26238291]; butanal [PMID 26079696]; cadmium atom [PMID 21120746]; caffeine [PMID 35688186]; calcitriol [PMID 21592394]; camptothecin [PMID 33770205]; carbamazepine [PMID 25979313]; cisplatin [PMID 27594783]; cobalt atom [PMID 23052192]; copper(II) oxide [PMID 22077320]; copper(II) sulfate [PMID 19549813]; coumestrol [PMID 19167446]; crotonaldehyde [PMID 20471460]; cyclosporin A [PMID 20106945, 21632981, 25562108]; cytarabine [PMID 33770205]; dicrotophos [PMID 28302478]; dioxygen [PMID 26516004]; dorsomorphin [PMID 27188386]; doxorubicin [PMID 29803840]; ethyl methanesulfonate [PMID 23649840]; formaldehyde [PMID 23649840]; geraniol [PMID 27683099]; harmine [PMID 25751815]; hydroxyurea [PMID 33770205]; isotretinoin [PMID 20436886].
E2F8 is affected by kojic acid [PMID 16595896]; leflunomide [PMID 28988120]; lipopolysaccharide [PMID 35811015]; methotrexate [PMID 24657277, 33770205]; methyl methanesulfonate [PMID 23649840]; methylarsonous acid [PMID 19945496]; methylmercury chloride [PMID 28001369]; niclosamide [PMID 28284560, 31398420, 36318118]; nobiletin [PMID 23321314]; paracetamol [PMID 29067470]; perfluorononanoic acid [PMID 32588087]; perfluorooctanoic acid [PMID 36326898]; progesterone [PMID 21795739]; propanal [PMID 26079696]; quinolin-8-ol [PMID 21632981]; rotenone [PMID 33512557]; silicon dioxide [PMID 23806026]; sodium arsenite [PMID 29301061, 34032870]; sodium dodecyl sulfate [PMID 31734321]; sunitinib [PMID 31533062]; testosterone [PMID 21592394]; trichostatin A [PMID 28542535]; triclosan [PMID 30510588]; urethane [PMID 28818685]; valproic acid [PMID 23179753, 24383497, 25064622, 25979313, 26272509, 27188386].
E2F8 is in a complex with G3BP1.